Heme O biosynthesis in Nitrobacter winogradskyi (strain ATCC 25391 / DSM 10237 / CIP 104748 / NCIMB 11846 / Nb-255)

Class: Porphyrin-containing compound metabolism

Sub-pathway: heme O from protoheme
Step 1 of 1: Protoheme IX farnesyltransferase 1, gene ctaB1 (Nwi_0225), UniProt Q3SW48, EC 2.5.1.141
  heme b + (2E,6E)-farnesyl diphosphate + H2O = Fe(II)-heme o + diphosphate [RHEA:28070]
  Location: Cell inner membrane; Multi-pass membrane protein
  Evidence for the pathway: by sequence model
Step 1 of 1: Protoheme IX farnesyltransferase 2, gene ctaB2 (Nwi_0763), UniProt Q3SUL3, EC 2.5.1.141
  heme b + (2E,6E)-farnesyl diphosphate + H2O = Fe(II)-heme o + diphosphate [RHEA:28070]
  Location: Cell inner membrane; Multi-pass membrane protein
  Evidence for the pathway: by sequence model
